Regulator: PLAG1 (PLAG1 zinc finger)
Organism: Homo sapiens
Source: CollecTRI2
Regulator class: DNA-binding transcription factor
Content: signed links from curated resources and from text mining of abstracts (ExTRI2); counts in brackets are statements of an increase or a decrease

Activated targets (32):
- ABCC6 (ATP binding cassette subfamily C member 6): ExTRI2, HTRI, TRRUST, SIGNOR, DoRothEA_A (5 up, 0 down); PMID 18850323
- ACTA2 (actin alpha 2, smooth muscle): ExTRI2; PMID 27900369
- ATG12 (autophagy related 12): ExTRI2; PMID 36624091
- BAX (BCL2 associated X, apoptosis regulator): ExTRI2 (2 up, 0 down); PMID 23690029, 36201855
- CASP3 (caspase 3): ExTRI2; PMID 36201855
- CCND1 (cyclin D1): ExTRI2; PMID 18649356
- CD44 (CD44 molecule (IN blood group)): ExTRI2; PMID 21858056
- CDKN1A (cyclin dependent kinase inhibitor 1A): ExTRI2; PMID 17920664
- CDKN3 (cyclin dependent kinase inhibitor 3): ExTRI2; PMID 17920664
- COL3A1 (collagen type III alpha 1 chain): ExTRI2; PMID 35723650, 30857637
- CRLF1 (cytokine receptor like factor 1): ExTRI2, TRRUST (2 up, 0 down); PMID 14712223
- CTNNB1 (catenin beta 1): ExTRI2, GEREDB (5 up, 0 down); PMID 16108035, 36201855, 10029085
- DLK1 (delta like non-canonical Notch ligand 1): ExTRI2 (2 up, 0 down); PMID 18097540, 18649356
- EGR1 (early growth response 1): ExTRI2, NTNU Curated (3 up, 0 down); PMID 21858056
- FOS (Fos proto-oncogene, AP-1 transcription factor subunit): ExTRI2; PMID 23690029
- GLUD1 (glutamate dehydrogenase 1): ExTRI2 (2 up, 0 down); PMID 29305497, 29249655
- IGF2 (insulin like growth factor 2): ExTRI2, TRRUST, GOA, SIGNOR, GEREDB (23 up, 0 down); PMID 10646861, 11284386, 11888928, 14695992, 14712223, 23023303, 16207715, 16108035 and 13 more
- IL1A (interleukin 1 alpha): ExTRI2; PMID 32572900
- IL6 (interleukin 6): ExTRI2; PMID 32572900
- IRS1 (insulin receptor substrate 1): ExTRI2; PMID 31922228
- LEP (leptin): ExTRI2; PMID 34684585
- MEG8 (maternally expressed 8, small nucleolar RNA host gene): ExTRI2; PMID 35030351
- MSI2 (musashi RNA binding protein 2): ExTRI2 (3 up, 0 down); PMID 29641991
- MYC (MYC proto-oncogene, bHLH transcription factor): ExTRI2; PMID 36201855
- OSBPL2 (oxysterol binding protein like 2): ExTRI2; PMID 30391516
- SNAI2 (snail family transcriptional repressor 2): ExTRI2; PMID 35145202
- TNF (tumor necrosis factor): ExTRI2; PMID 32572900
- TNFRSF14 (TNF receptor superfamily member 14): ExTRI2; PMID 23690029
- TP53 (tumor protein p53): ExTRI2; PMID 23690029
- VEGFA (vascular endothelial growth factor A): ExTRI2; PMID 36201855
- WNT3A (Wnt family member 3A): ExTRI2; PMID 36201855
- WNT6 (Wnt family member 6): ExTRI2; PMID 18649356

Repressed targets (6):
- HDAC9 (histone deacetylase 9): ExTRI2; PMID 17920664
- FGF2 (fibroblast growth factor 2): ExTRI2; PMID 16820871
- DMD (dystrophin): ExTRI2 (0 up, 2 down); PMID 37163936
- CCNL2 (cyclin L2): ExTRI2; PMID 17920664
- RB1 (RB transcriptional corepressor 1): ExTRI2; PMID 17920664
- BCL2 (BCL2 apoptosis regulator): ExTRI2 (1 up, 2 down); PMID 27013583, 36201855, 20687796

Targets with no sign in the literature, given a positive sign by the database's default rules (10):
- COL1A2 (collagen type I alpha 2 chain): ExTRI2; PMID 30857637
- DNASE1 (deoxyribonuclease 1): ExTRI2; PMID 30392435
- DSTN (destrin, actin depolymerizing factor): ExTRI2; PMID 34176176
- MEG3 (maternally expressed 3): ExTRI2; PMID 34176176
- NCF2 (neutrophil cytosolic factor 2): ExTRI2; PMID 20025940
- NDRG1 (N-myc downstream regulated 1): ExTRI2; PMID 32345665
- NTF3 (neurotrophin 3): ExTRI2; PMID 34176176
- PLAGL2 (PLAG1 like zinc finger 2): ExTRI2; PMID 9164888
- TCEA1 (transcription elongation factor A1): ExTRI2; PMID 10029085
- XRCC1 (X-ray repair cross complementing 1): ExTRI2, TRRUST; PMID 16596326
